# yhxD

Organism: Bacillus subtilis 168
Source: DBTBS 4.1

Genes
Genes Synonyms Direction Genome position Function COG ID
yhxD
- 1117734..1118633 COG1028IQR

Operon evidence: Genome analysis; upstream and downstream gene are on the opposite strand
Reference: Van Sinderen D, et al. (1994)

Promoters

No Data

Terminator

Terminator sequence Absolute position Position from stop codon Free energy [kcal/mol] Downstream of
TGAAAGGAGCTGCCCTGTTCGGTCAGCTCCTTCCTATTTTTCTAA
     >>>>>>>>>      <<<<<<<<<<
1117699..1117723
11..35
-16.1
yhxD
